MNXR175931: RXN-11134.c

Reaction: gypenoside XVII (MNXM11742) + H2O (WATER) = beta-D-glucose (MNXM1364060) + ginsenoside F2 (MNXM1371025)
Mass and charge balanced.
EC numbers: 2.3.1.-

The same reaction in each source database:
- ModelSEED rxn21425 (RXN-11134.c): H2O + gypenoside XVII = beta-D-Glucose + ginsenoside F2
